MNXR97898: 6-phosphogluconate dehydratase

Reaction: 2-dehydro-3-deoxy-6-phospho-D-gluconate + H2O = 6-phospho-D-gluconate
Mass and charge balanced.
Compounds:
- 2-dehydro-3-deoxy-6-phospho-D-gluconate (MNXM649; chebi:57569), C6H8O9P, charge -3, SMILES O=C([O-])C(=O)C[C@H](O)[C@H](O)COP(=O)([O-])[O-]
- H2O (WATER; mnx:WATER), H2O, charge 0, SMILES [H]O[H]
- 6-phospho-D-gluconate (MNXM734080; chebi:58759), C6H10O10P, charge -3, SMILES O=C([O-])[C@H](O)[C@@H](O)[C@H](O)[C@H](O)COP(=O)([O-])[O-]
EC numbers: 4.2.1.12 (phosphogluconate dehydratase)

The same reaction in each source database:
- BiGG EDD (6-phosphogluconate dehydratase): 2-Dehydro-3-deoxy-D-gluconate 6-phosphate + H2O H2O = 6-Phospho-D-gluconate
- BiGG EDD_m (6-phospho-d-gluconate hydro-lyase): H2O H2O + 2-Dehydro-3-deoxy-D-gluconate 6-phosphate = 6-Phospho-D-gluconate
- KEGG R02036 (6-phospho-D-gluconate hydro-lyase (2-dehydro-3-deoxy-6-phospho-D-gluconate-forming)): 6-Phospho-D-gluconate <=> 2-Dehydro-3-deoxy-6-phospho-D-gluconate + H2O
- MetaCyc PGLUCONDEHYDRAT-RXN: D-gluconate 6-phosphate => 2-dehydro-3-deoxy-D-gluconate 6-phosphate + H2O
- Rhea 17277: 6-phospho-D-gluconate = 2-dehydro-3-deoxy-6-phospho-D-gluconate + H2O
- ModelSEED rxn01477 (6-Phospho-D-gluconate hydro-lyase(2-dehydro-3-deoxy-6-phospho-D-gluconate-forming); 6-Phospho-D-gluconate hydro-lyase; 6-phospho-D-gluconate hydro-lyase; 6-phospho-D-gluconate hydro-lyase (2-dehydro-3-deoxy-6-phospho-D-gluconate-forming); 6-phosphogluconate dehydrase; 6-phosphogluconate dehydratase; 6-phosphogluconatedehydratase; 6-phosphogluconic dehydrase; R02036; gluconate 6-phosphate dehydratase; gluconate-6-phosphate dehydratase; phosphogluconate dehydratase): 6-Phospho-D-gluconate = H2O + 2-Keto-3-deoxy-6-phosphogluconate
- VMH EDD: 6-Phospho-D-gluconate => Water + 2-Dehydro-3-deoxy-D-gluconate 6-phosphate
